Automatic matches of the figure's words to Homo sapiens gene names (unchecked): NUBP1, TP63, COASY, PTEN, AKT1, AKT2, AKT3, HSPA1A, HSPA4, LINC02702

Caption: Schematic illustration of NBP@mSiO2-PEG-cRGD/I3C for tumor-targeting chemo-photothermal therapy in a controlled manner. NBP@mSiO2-PEG-cRGD was firstly synthesized by wrapping NBP within mSiO2 modified with cRGD, followed by loading I3C into pore channels within mSiO2 to obtain NBP@mSiO2-PEG-cRGD/I3C. When the nanocomplex was intravenously injected into 4T1 breast tumor-bearing mice, it would target the tumor due to cRGD/integrin αvβ3 interaction. Afterward, under 808 nm laser irradiation, NBP@mSiO2-PEG-cRGD demonstrated superior photothermal conversion to simultaneously induce PTT and promote the release of I3C from NBP@mSiO2-PEG-cRGD/I3C at the tumor site. The released I3C initiated the chemotherapeutic process through inhibiting the phosphorylation of AKT by upregulating the expression of PTEN to restrain the activation of PI3K-AKT signaling pathway. As a result, NBP@mSiO2-PEG-cRGD/I3C realized precise and efficient chemo-photothermal therapy to combat 4T1 tumors
Paper: A tumor-targeting black phosphorus-based nanoplatform for controlled chemo-photothermal therapy of breast cancer. Lin Yang, et al. Mater Today Bio. 2025 Apr;31(NA). PMC11870200, S1
Pathway figure: NBP@mSiO2-PEG-cRGD/I3C for tumor-targeting chemo-photothermal therapy in a controlled manner
